# Abhd12, abhydrolase domain containing 12 (Rattus norvegicus)

Lipid-related gene in the LIPID MAPS Proteome Database (LMP013586). Gene ID 499913. UniProt Q6AYT7.

Alternate names: monoacylglycerol lipase ABHD12; 2-arachidonoylglycerol hydrolase; abhydrolase domain-containing protein 12;
Map Location: 3q41
EC Number: 3.1.1.23
Catalytic Activity: Hydrolyzes glycerol monoesters of long-chain fatty acids.
Function: Lysophosphatidylserine (LPS) lipase, that plays a key role in the central nervous system. Represents a major LPS lipase in the brain. Has 2-arachidonoylglycerol (2-AG) hydrolase activity. May act as a regulator of endocannabinoid signaling pathways (By similarity)
Ptm: Glycosylated
Similarity: Belongs to the serine esterase family
Subcellular Location: Membrane ; Single-pass membrane protein .
GO function: acylglycerol lipase activity (IEA)
GO process: adult walking behavior (IEA); phosphatidylserine catabolic process (IEA); response to auditory stimulus (IEA)
GO component: alpha-amino-3-hydroxy-5-methyl-4-isoxazolepropionic acid selective glutamate receptor complex (IEA)
Domains: ABHD12; Alpha/Beta hydrolase fold; Alpha/beta hydrolase fold-5